TMEM123 (transmembrane protein 123)
Signalling relations curated in SPIKE. Organism: Homo sapiens.

Interacts with: MAGEA11 (Y2H) [PMID 16189514, 17145710]